Jun (MGI:MGI:96646)
GO-CAM causal activity model. Organism: Mus musculus.

Annotated activities:
- Jun has DNA binding [PMID 10076871]
- Jun has chromatin binding; input Ankrd2; occurs in diaphragm [PMID 20442316]
- Jun has chromatin binding; input Sqstm1 [PMID 23918802]
- Jun has chromatin binding; input Map1lc3b [PMID 23918802]
- Jun has chromatin binding [PMID 20442316]
- Jun acts causally upstream of or within negative regulation of apoptotic process [PMID 10352021]
- Jun acts causally upstream of or within leading edge cell differentiation [PMID 12791271]
- Jun acts causally upstream of or within negative regulation of cell population proliferation [PMID 16007074]
- Jun acts causally upstream of or within positive regulation of epithelial cell migration [PMID 25224220]
- Jun acts causally upstream of or within outflow tract morphogenesis [PMID 10352021]
- Jun acts causally upstream of or within regulation of cell cycle [PMID 11818961]
- Jun acts causally upstream of or within regulation of DNA-templated transcription [PMID 11818961]
- Jun acts causally upstream of or within monocyte differentiation (occurs in bone marrow; results in acquisition of features of monocyte) [PMID 18326819]
- Jun acts causally upstream of or within positive regulation of transcription by RNA polymerase II (input Hoxb3) [PMID 12798298]
- Jun acts causally upstream of or within cellular response to calcium ion (occurs in keratinocyte) [PMID 19303854]
- Jun acts causally upstream of or within eyelid development in camera-type eye [PMID 25224220]
- Jun acts causally upstream of or within cellular response to calcium ion (occurs in epidermis) [PMID 19303854]
- Jun acts causally upstream of or within negative regulation of neuron apoptotic process (occurs in facial nerve) [PMID 15233917]
- Jun acts causally upstream of or within positive regulation of transcription by RNA polymerase II [PMID 17182846]
- Jun acts causally upstream of or within microglial cell activation (occurs in facial nerve) [PMID 15233917]
- Jun acts causally upstream of or within positive regulation of ERK1 and ERK2 cascade [PMID 25224220]
- Jun acts causally upstream of or within negative regulation of protein autophosphorylation [PMID 16916642]
- Jun acts causally upstream of or within angiogenesis [PMID 16847049]
- Jun acts causally upstream of or within liver development (results in development of liver) [PMID 10352021]
- Jun acts causally upstream of or within response to xenobiotic stimulus (occurs in embryo) [PMID 9098922]
- Jun acts causally upstream of or within positive regulation of endothelial cell proliferation [PMID 16847049]
- Jun acts causally upstream of or within response to muscle stretch (occurs in diaphragm) [PMID 20442316]
- Jun acts causally upstream of or within axon regeneration (occurs in facial nerve) [PMID 15233917]
- Jun acts causally upstream of or within positive regulation of fibroblast proliferation [PMID 17182846]
- Jun has protein binding; input Mafb [PMID 12798298]
- Jun has protein binding; input Bag1 [PMID 20516211]
- Jun has transcription cis-regulatory region binding [PMID 19303854]
Other statements:
- Jun (located in nucleus) [PMID 12050152]
- Jun (part of transcription regulator complex) [PMID 17182846]
- Jun (part of transcription repressor complex) [PMID 17182846]